MNXR203176: reaction in the MetaNetX namespace

Reaction: diphosphate (MNXM11) + palustrol (MNXM1411718) = (2E,6E)-farnesyl diphosphate (MNXM1363833) + H2O (WATER)
Mass and charge balanced.
Compounds:
- diphosphate (MNXM11; chebi:33019), HO7P2, charge -3, SMILES [H]OP(=O)([O-])OP(=O)([O-])[O-]
- palustrol (MNXM1411718; chebi:231493), C15H26O, charge 0, SMILES C[C@@H]1CC[C@H]2[C@@H]([C@H]3[C@@H](C)CC[C@]31O)C2(C)C
- (2E,6E)-farnesyl diphosphate (MNXM1363833; chebi:175763), C15H25O7P2, charge -3, SMILES CC(C)=CCC/C(C)=C/CC/C(C)=C/COP(=O)([O-])OP(=O)([O-])[O-]
- H2O (WATER; mnx:WATER), H2O, charge 0, SMILES [H]O[H]

The same reaction in each source database:
- Rhea 80399: (2E,6E)-farnesyl diphosphate + H2O = palustrol + diphosphate
